procymidone
Mus musculus, Comparative Toxicogenomics Database, MeSH C035988

Procymidone results in increased expression of mRNA:
- Abcb11, Abcc2, Acly, Acot1, Acox1, Cpt1a, Dgat1, Dgat2, Fabp1, Fasn, Gpam, Il17a, Il22, Mttp, Nr1h4, Pklr, Ppara, Scd1, Slc10a2, Tnf (PMID 36764477)
- Atf4, Atf6, Casp12, Casp3, Casp9, Ddit3, Eif2ak3, Eif2s1, Ern1, Hspa5, Map3k5, Mapk10, Mapk8, Mapk9, Mir212, Traf2, Xbp1 (PMID 35913088)
- Angpt4, Cftr, Defa20, Defa3, Klf4, Lyz1, Mep1b, Muc17, Pla2g4a, Slc12a2, Slc9a3 (PMID 33246813)
- Cyp2e1 (PMID 12787915)

Procymidone results in decreased expression of mRNA:
- Acly, Acot1, Acox1, Cpt1a, Dgat1, Dgat2, Fabp1, Fasn, Gck, Gpam, Mttp, Pklr, Ppara, Pparg, Scd1, Slc27a2, Slc2a2 (PMID 33246813)
- Cldn1, Gzmd, Klf4, Lcn2, Muc17, Muc2, Ocel1, Tjp1 (PMID 36764477)
- Ar, Atp5f1b, Cyp11a1, Hsd17b1, Star, Zc3h4 (PMID 35913088)

Procymidone affects the expression of mRNA:
- Ang4, Ano1, Cftr, Cyp27a1, Cyp7a1, Defa20, Defa3, Defa5, Fabp6, Fgf15, Gck, Ifng, Il1b, Il6, Lyz1, Mep1b, Mmp7, Muc1, Pla2g4a, Pparg, Reg3g, Retnlb, Slc12a2, Slc26a3, Slc26a6, Slc27a2, Slc2a2, Slc51a, Slc9a2 (PMID 36764477)

Procymidone results in increased expression of protein:
- Atf6, Eif2ak3, Ern1, Hspa5 (PMID 35913088)

Procymidone results in increased expression of:
- Bax, Casp12, Casp3, Casp9 (PMID 33413771)

Procymidone results in decreased expression of protein:
- Cftr, Ins1, Muc2 (PMID 33246813)

Procymidone affects the expression of protein:
- Il17a, Il22 (PMID 36764477)

Procymidone results in decreased expression of mRNA alternative form:
- Zc3h4 (PMID 35913088)

Interactions in context:
- [procymidone co-treated with tetrachloroisophthalonitrile] results in decreased expression of ACLY mRNA (PMID 33246813)
- [procymidone co-treated with tetrachloroisophthalonitrile] results in decreased expression of ACOT1 mRNA (PMID 33246813)
- [procymidone co-treated with tetrachloroisophthalonitrile] results in decreased expression of ACOX1 mRNA (PMID 33246813)
- [tetrachloroisophthalonitrile co-treated with procymidone] results in increased expression of ANGPT4 mRNA (PMID 33246813)
- [procymidone co-treated with tetrachloroisophthalonitrile] results in decreased expression of CFTR protein (PMID 33246813)
- [tetrachloroisophthalonitrile co-treated with procymidone] results in increased expression of CFTR mRNA (PMID 33246813)
- [procymidone co-treated with tetrachloroisophthalonitrile] results in decreased expression of CPT1A mRNA (PMID 33246813)
- procymidone results in increased expression of and results in increased activity of CYP2E1 protein (PMID 12787915)
- [tetrachloroisophthalonitrile co-treated with procymidone] results in increased expression of DEFA20 mRNA (PMID 33246813)
- [tetrachloroisophthalonitrile co-treated with procymidone] results in increased expression of DEFA3 mRNA (PMID 33246813)
- [tetrachloroisophthalonitrile co-treated with procymidone] results in increased expression of DEFA5 mRNA (PMID 33246813)
- [procymidone co-treated with tetrachloroisophthalonitrile] results in decreased expression of DGAT1 mRNA (PMID 33246813)
- [procymidone co-treated with tetrachloroisophthalonitrile] results in decreased expression of DGAT2 mRNA (PMID 33246813)
- [procymidone co-treated with tetrachloroisophthalonitrile] results in decreased expression of FABP1 mRNA (PMID 33246813)
- [procymidone co-treated with tetrachloroisophthalonitrile] results in decreased expression of FASN mRNA (PMID 33246813)
- [procymidone co-treated with tetrachloroisophthalonitrile] results in decreased expression of GCK mRNA (PMID 33246813)
- [procymidone co-treated with tetrachloroisophthalonitrile] results in decreased expression of GPAM mRNA (PMID 33246813)
- [procymidone co-treated with tetrachloroisophthalonitrile] results in decreased expression of INS1 protein (PMID 33246813)
- [tetrachloroisophthalonitrile co-treated with procymidone] results in increased expression of KLF4 mRNA (PMID 33246813)
- [tetrachloroisophthalonitrile co-treated with procymidone] results in increased expression of LYZ1 mRNA (PMID 33246813)
- [tetrachloroisophthalonitrile co-treated with procymidone] results in increased expression of MEP1B mRNA (PMID 33246813)
- [procymidone co-treated with tetrachloroisophthalonitrile] results in increased expression of MLXIP mRNA (PMID 33246813)
- [procymidone co-treated with tetrachloroisophthalonitrile] results in decreased expression of MTTP mRNA (PMID 33246813)
- [tetrachloroisophthalonitrile co-treated with procymidone] results in increased expression of MUC17 mRNA (PMID 33246813)
- [tetrachloroisophthalonitrile co-treated with procymidone] results in decreased expression of MUC2 protein (PMID 33246813)
- procymidone binds to and results in increased activity of NR1I2 protein (PMID 33049310)
- [procymidone co-treated with tetrachloroisophthalonitrile] results in decreased expression of PKLR mRNA (PMID 33246813)
- [tetrachloroisophthalonitrile co-treated with procymidone] results in increased expression of PLA2G4A mRNA (PMID 33246813)
- [procymidone co-treated with tetrachloroisophthalonitrile] results in decreased expression of PPARA mRNA (PMID 33246813)
- procymidone binds to and results in increased activity of PPARG protein (PMID 33049310)
- [procymidone co-treated with tetrachloroisophthalonitrile] results in decreased expression of PPARG mRNA (PMID 33246813)
- [procymidone co-treated with tetrachloroisophthalonitrile] results in decreased expression of SCD1 mRNA (PMID 33246813)
- [tetrachloroisophthalonitrile co-treated with procymidone] results in increased expression of SLC12A2 mRNA (PMID 33246813)
- [tetrachloroisophthalonitrile co-treated with procymidone] results in increased expression of SLC26A3 mRNA (PMID 33246813)
- [procymidone co-treated with tetrachloroisophthalonitrile] results in decreased expression of SLC27A2 mRNA (PMID 33246813)
- [tetrachloroisophthalonitrile co-treated with procymidone] results in increased expression of SLC9A3 mRNA (PMID 33246813)

Effects on cell and tissue processes:
- procymidone affects bile acid metabolic process, in Serum (PMID 36764477)
- [procymidone affects bile acid metabolic process] which affects the abundance of 7-ketodeoxycholic acid, in Serum (PMID 36764477)
- [procymidone affects bile acid metabolic process] which affects the abundance of Bile Acids and Salts, in Serum (PMID 36764477)
- [procymidone affects bile acid metabolic process] which results in decreased abundance of 12-ketolithocholic acid, in Serum (PMID 36764477)
- [procymidone affects bile acid metabolic process] which results in decreased abundance of 23-nordeoxycholic acid, in Serum (PMID 36764477)
- [procymidone affects bile acid metabolic process] which results in decreased abundance of allocholic acid, in Serum (PMID 36764477)
- [procymidone affects bile acid metabolic process] which results in decreased abundance of Chenodeoxycholic Acid, in Serum (PMID 36764477)
- [procymidone affects bile acid metabolic process] which results in decreased abundance of Cholic Acids, in Serum (PMID 36764477)
- [procymidone affects bile acid metabolic process] which results in decreased abundance of Glycocholic Acid, in Serum (PMID 36764477)
- [procymidone affects bile acid metabolic process] which results in decreased abundance of Lithocholic Acid, in Serum (PMID 36764477)
- [procymidone affects bile acid metabolic process] which results in decreased abundance of muricholic acid, in Serum (PMID 36764477)
- [procymidone affects bile acid metabolic process] which results in decreased abundance of norcholic acid, in Serum (PMID 36764477)
- [procymidone affects bile acid metabolic process] which results in decreased abundance of ursocholic acid, in Serum (PMID 36764477)
- [procymidone affects bile acid metabolic process] which results in increased abundance of taurohyodeoxycholic acid, in Serum (PMID 36764477)
- procymidone affects carnitine metabolic process, in Blood (PMID 33246813, 36764477)
- [procymidone affects carnitine metabolic process] which results in decreased abundance of Carnitine, in Blood (PMID 36764477)
- [procymidone affects carnitine metabolic process] which results in decreased abundance of propionylcarnitine, in Blood (PMID 33246813)
- [procymidone affects carnitine metabolic process] which results in increased abundance of Carnitine, in Blood (PMID 33246813)
- [tetrachloroisophthalonitrile co-treated with procymidone] affects carnitine metabolic process, in Blood (PMID 33246813)
- [[tetrachloroisophthalonitrile co-treated with procymidone] affects carnitine metabolic process] which results in decreased abundance of propionylcarnitine, in Blood (PMID 33246813)
- [[tetrachloroisophthalonitrile co-treated with procymidone] affects carnitine metabolic process] which results in increased abundance of Carnitine, in Blood (PMID 33246813)
- procymidone results in increased cell population proliferation, in Testis, Stromal Cells (PMID 33413771)
- procymidone affects fatty acid metabolic process, in Serum (PMID 33246813)
- [procymidone affects fatty acid metabolic process] which results in decreased abundance of Fatty Acids, Nonesterified, in Serum (PMID 33246813)
- [procymidone co-treated with tetrachloroisophthalonitrile] affects fatty acid metabolic process, in Serum (PMID 33246813)
- [procymidone co-treated with tetrachloroisophthalonitrile] affects fatty acid metabolic process, in Liver (PMID 33246813)
- [[procymidone co-treated with tetrachloroisophthalonitrile] affects fatty acid metabolic process] which results in decreased abundance of Fatty Acids, Nonesterified, in Serum (PMID 33246813)
- [[procymidone co-treated with tetrachloroisophthalonitrile] affects fatty acid metabolic process] which results in decreased abundance of Fatty Acids, Nonesterified, in Liver (PMID 33246813)
- procymidone affects glucose metabolic process, in Serum (PMID 33246813)
- procymidone affects glucose metabolic process, in Liver (PMID 33246813, 36764477)
- [procymidone affects glucose metabolic process] which results in decreased abundance of Glucose, in Liver (PMID 36764477)
- [procymidone affects glucose metabolic process] which results in increased abundance of Glucose, in Serum (PMID 33246813)
- [procymidone affects glucose metabolic process] which results in increased abundance of Glucose, in Liver (PMID 33246813)
- [procymidone co-treated with tetrachloroisophthalonitrile] affects glucose metabolic process, in Serum (PMID 33246813)
- [procymidone co-treated with tetrachloroisophthalonitrile] affects glucose metabolic process, in Liver (PMID 33246813)
- [[procymidone co-treated with tetrachloroisophthalonitrile] affects glucose metabolic process] which results in increased abundance of Glucose, in Serum (PMID 33246813)
- [[procymidone co-treated with tetrachloroisophthalonitrile] affects glucose metabolic process] which results in increased abundance of Glucose, in Liver (PMID 33246813)
- procymidone results in increased negative regulation of multicellular organism growth, in Body Regions (PMID 35913088)
- procymidone results in increased negative regulation of testosterone secretion, in Serum (PMID 35913088)
- procymidone affects pyruvate metabolic process, in Liver (PMID 33246813)
- [procymidone affects pyruvate metabolic process] which results in decreased abundance of Pyruvic Acid, in Liver (PMID 33246813)
- [procymidone co-treated with tetrachloroisophthalonitrile] affects pyruvate metabolic process, in Liver (PMID 33246813)
- [[procymidone co-treated with tetrachloroisophthalonitrile] affects pyruvate metabolic process] which results in decreased abundance of Pyruvic Acid, in Liver (PMID 33246813)
- procymidone results in decreased spermatogenesis, in Seminiferous Tubules (PMID 35913088)
- procymidone results in decreased sperm motility, in Testis (PMID 33413771)
- procymidone affects testosterone biosynthetic process, in Testis (PMID 33413771)
- [procymidone affects testosterone biosynthetic process] which results in increased abundance of Testosterone, in Testis (PMID 33413771)
- procymidone affects triglyceride metabolic process, in Serum (PMID 33246813, 36764477)
- procymidone affects triglyceride metabolic process, in Liver (PMID 33246813, 36764477)
- procymidone affects triglyceride metabolic process, in Ileum (PMID 33246813)
- procymidone affects triglyceride metabolic process, in Feces (PMID 33246813)
- [procymidone affects triglyceride metabolic process] which affects the abundance of Triglycerides, in Serum (PMID 36764477)
- [procymidone affects triglyceride metabolic process] which results in decreased abundance of Triglycerides, in Serum (PMID 33246813)
- [procymidone affects triglyceride metabolic process] which results in decreased abundance of Triglycerides, in Liver (PMID 33246813, 36764477)
- [procymidone affects triglyceride metabolic process] which results in increased abundance of Triglycerides, in Ileum (PMID 33246813)
- [procymidone affects triglyceride metabolic process] which results in increased abundance of Triglycerides, in Feces (PMID 33246813)
- [procymidone co-treated with tetrachloroisophthalonitrile] affects triglyceride metabolic process, in Serum (PMID 33246813)
- [procymidone co-treated with tetrachloroisophthalonitrile] affects triglyceride metabolic process, in Liver (PMID 33246813)
- [procymidone co-treated with tetrachloroisophthalonitrile] affects triglyceride metabolic process, in Ileum (PMID 33246813)
- [procymidone co-treated with tetrachloroisophthalonitrile] affects triglyceride metabolic process, in Colon (PMID 33246813)
- [procymidone co-treated with tetrachloroisophthalonitrile] affects triglyceride metabolic process, in Feces (PMID 33246813)
- [[procymidone co-treated with tetrachloroisophthalonitrile] affects triglyceride metabolic process] which results in decreased abundance of Triglycerides, in Serum (PMID 33246813)
- [[procymidone co-treated with tetrachloroisophthalonitrile] affects triglyceride metabolic process] which results in decreased abundance of Triglycerides, in Liver (PMID 33246813)
- [[procymidone co-treated with tetrachloroisophthalonitrile] affects triglyceride metabolic process] which results in decreased abundance of Triglycerides, in Colon (PMID 33246813)
- [[procymidone co-treated with tetrachloroisophthalonitrile] affects triglyceride metabolic process] which results in increased abundance of Triglycerides, in Ileum (PMID 33246813)
- [[procymidone co-treated with tetrachloroisophthalonitrile] affects triglyceride metabolic process] which results in increased abundance of Triglycerides, in Feces (PMID 33246813)
